Evolution of Sex-Specific Traits through Changes in HOX-Dependent doublesex Expression
Evolution of Sex-Specific Traits through Changes in HOX-Dependent doublesex Expression. Kohtaro Tanaka, et al. PLoS Biol. 2011 Aug;9(8):e1001131. PMC3160335, F7

Ancestral regulatory interactions are indicated in black, and newly evolved interactions in red. In the ancestral condition (left), leg patterning genes lay down the basic bristle pattern and establish a domain of high Scr expression on the ventral-anterior surface of the distal Ti and ta1. High levels of Scr organize the ventral-anterior bristles into TBRs. dsx is not expressed in the TBRs so they develop in a sexually monomorphic manner. In the melanogaster-obscura clade (right), dsx was recruited into the TBR development pathway under the control of both Scr and leg patterning genes. Scr activates dsx in T1 at the late larval stage, while dsx modulates Scr at the pupal stage to make its expression sexually dimorphic in some species. Both genes have acquired new downstream targets involved in bristle patterning and morphogenesis.

Possible Drosophila melanogaster genes, matched automatically to the figure's text: cue, dsx, Scr, tbr
